Pathway figure: Risk Alleles for Multiple Myeloma Susceptibility in ADME Genes
Paper: Risk Alleles for Multiple Myeloma Susceptibility in ADME Genes. Francesca Scionti, et al. Cells. 2022 Jan;11(2):189. PMC8773885, F2

Caption: Inter-connection of metabolic pathways. Pathway enrichment analysis highlights four pathways in which three genes are mainly involved. P: p-value.
